# Choanal atresia and lymphedema
KEGG disease H01017
Category: Congenital malformation

Choanal atresia and lymphoedema is a rare congenital malformation caused by loss-of-function mutation in PTPN14 encoding a nonreceptor tyrosine phosphatase. PTPN14 has been shown to interact with the vascular endothelial growth factor receptor 3 (VEGFR3), a receptor tyrosine kinase that is essential for lymphangiogenesis. The mechanism responsible for the development of choanal atresia is not clear but believed to be failure of the breakdown of the bucconasal membrane during embryogenesis.

[Genes]
PTPN14 (protein tyrosine phosphatase non-receptor type 14)

[Classification]
Human diseases in ICD-11 classification > 11 Diseases of the circulatory system > Disorders of lymphatic vessels or lymph nodes > BD93  Lymphoedema
Human diseases in ICD-11 classification > 20 Developmental anomalies > Structural developmental anomalies primarily affecting one body system > Structural developmental anomalies of the respiratory system > LA70  Structural developmental anomalies of the nose or cavum

[Cross-references]
ICD-11: LA70.2 BD93.0
MeSH: D002754 D008209
OMIM: 613611

[References]
Har-El G et al. Choanal atresia and lymphedema. Ann Otol Rhinol Laryngol 100:661-4 (1991) PMID:1872518
Au AC et al. Protein tyrosine phosphatase PTPN14 is a regulator of lymphatic function and choanal development in humans. Am J Hum Genet 87:436-44 (2010) doi:10.1016/j.ajhg.2010.08.008
